Curated chemical-gene interactions, Comparative Toxicogenomics Database
Organism: Ursus maritimus

The compound results in increased activity of protein:
- PPARG (PMID 27602593)

Compound: hexabrominated diphenyl ether 153 (MeSH C517828)
